A biochemical reaction

Equation:
Dimethylallyl diphosphate + H2O <=> Dimethylallyl phosphate + Orthophosphate

Compounds:
- H2O (C00001, H2O)
- Orthophosphate (C00009, H3PO4)
- Dimethylallyl diphosphate (C00235, C5H12O7P2)
- Dimethylallyl phosphate (C21214, C5H11O4P)

Substrate-product pairs:
- Dimethylallyl diphosphate / Dimethylallyl phosphate (RC00002)

Pathways:
- Riboflavin metabolism (map00740)

The reaction described above: prenyl diphosphate diphosphate phosphohydrolase
KEGG reaction R12896

Enzymes:
- prenyl-diphosphate phosphatase (EC 3.6.1.76)
- (EC 3.6.1.-)

Orthologs:
- ADP-ribose diphosphatase (nudF, K01515): budding yeast YSA1; E. coli nudF
- phosphatase NudJ (nudJ, K12152): E. coli nudJ
- prenyl-diphosphate phosphatase (K25520)

Comment:
- DMAPP dephosphorylation

Cross-references:
- RHEA: 70510
